The epithelial–stromal interactions in the tumor microenvironment of GC
The reciprocal interaction between tumor cells and activated fibroblasts mediated by TNF-α/IL-33/ST2L signaling promotes gastric cancer metastasis. Quan Zhou, et al. Oncogene. 2020;39(7):1414-1428. PMC7018661, F6

Model for the epithelial–stromal interactions in the tumor microenvironment of GC. a IL-33 released from CAFs promotes the migration, invasion and EMT of GC cells via the ST2L-ERK1/2-SP1-ZEB2 pathway. b GC cell-derived TNF-α upregulates IL-33 expression in CAFs via the TNFR2-NF-κB-IRF-1 pathway

Candidate Homo sapiens genes, from OCR of the figure and alias matching: ZEB2, IL33, SP1
Candidate Mus musculus genes, from OCR of the figure and alias matching: Zeb2, Il33, Sp1, Caf
